Curated chemical-gene interactions, Comparative Toxicogenomics Database (part 2 of 2)
Organism: Homo sapiens

- [the compound co-treated with Glucose] results in decreased cellular metabolic process, in Hep G2 Cells (PMID 39059604)
- jujuboside A inhibits the reaction [[the compound co-treated with Glucose] results in decreased cellular metabolic process], in Hep G2 Cells (PMID 39059604)
- Bezafibrate inhibits the reaction [[the compound affects cellular triglyceride homeostasis] which results in increased abundance of Triglycerides], in Hep G2 Cells (PMID 28554169)
- [the compound affects cellular triglyceride homeostasis] which results in increased abundance of Triglycerides, in Hep G2 Cells (PMID 28554169)
- FGF21 protein affects the reaction [neohesperidin inhibits the reaction [[the compound affects cellular triglyceride homeostasis] which results in increased abundance of Triglycerides]], in Hep G2 Cells (PMID 28554169)
- naringin inhibits the reaction [[the compound affects cellular triglyceride homeostasis] which results in increased abundance of Triglycerides], in Hep G2 Cells (PMID 28554169)
- neohesperidin inhibits the reaction [[the compound affects cellular triglyceride homeostasis] which results in increased abundance of Triglycerides], in Hep G2 Cells (PMID 28554169)
- dorsomorphin inhibits the reaction [S-allylcysteine inhibits the reaction [the compound results in increased cholesterol biosynthetic process]], in Hep G2 Cells (PMID 23465592)
- the compound results in increased cholesterol biosynthetic process, in Hep G2 Cells (PMID 23465592, 30402207)
- MIR26A1 mRNA inhibits the reaction [the compound results in increased cholesterol biosynthetic process], in Hep G2 Cells (PMID 30402207)
- S-allylcysteine inhibits the reaction [the compound results in increased cholesterol biosynthetic process], in Hep G2 Cells (PMID 23465592)
- Bezafibrate inhibits the reaction [[the compound affects cholesterol homeostasis] which results in increased abundance of Cholesterol], in Hep G2 Cells (PMID 28554169)
- [the compound affects cholesterol homeostasis] which results in increased abundance of Cholesterol, in Hep G2 Cells (PMID 28554169)
- neohesperidin inhibits the reaction [[the compound affects cholesterol homeostasis] which results in increased abundance of Cholesterol], in Hep G2 Cells (PMID 28554169)
- Ditiocarb inhibits the reaction [YY1 protein inhibits the reaction [jujuboside A inhibits the reaction [[[the compound co-treated with Glucose] affects cholesterol metabolic process] which results in increased abundance of Cholesterol]]], in Hep G2 Cells (PMID 39059604)
- [the compound co-treated with Glucose] affects cholesterol metabolic process, in Hep G2 Cells (PMID 39059604)
- [[the compound co-treated with Glucose] affects cholesterol metabolic process] which results in increased abundance of Cholesterol, in Hep G2 Cells (PMID 39059604)
- jujuboside A inhibits the reaction [[[the compound co-treated with Glucose] affects cholesterol metabolic process] which results in increased abundance of Cholesterol], in Hep G2 Cells (PMID 39059604)
- YY1 protein inhibits the reaction [jujuboside A inhibits the reaction [[[the compound co-treated with Glucose] affects cholesterol metabolic process] which results in increased abundance of Cholesterol]], in Hep G2 Cells (PMID 39059604)
- [Benzo(a)pyrene affects fatty acid metabolic process] which results in increased abundance of the compound, in Hep G2 Cells (PMID 31830554)
- [FV-429 compound co-treated with Paclitaxel] inhibits the reaction [[Oxygen deficiency affects fatty acid metabolic process] which results in increased abundance of the compound], in A549 Cells (PMID 34648812)
- [FV-429 compound co-treated with Paclitaxel] inhibits the reaction [[Oxygen deficiency affects fatty acid metabolic process] which results in increased abundance of the compound], in Lung, Cell Line, Tumor (PMID 34648812)
- ginkgolide B inhibits the reaction [[[Palmitic Acid co-treated with Oleic Acid] affects fatty acid metabolic process] which results in increased abundance of the compound], in Hep G2 Cells (PMID 32976958)
- [mono-(2-ethylhexyl)phthalate affects fatty acid metabolic process] which results in decreased secretion of the compound, in Adipocytes (PMID 22017230)
- [mono-isobutyl phthalate affects fatty acid metabolic process] which affects the abundance of the compound, in Plasma (PMID 35075242)
- [Oxygen deficiency affects fatty acid metabolic process] which results in increased abundance of the compound, in A549 Cells (PMID 34648812)
- [[Paclitaxel co-treated with Oxygen deficiency] affects fatty acid metabolic process] which results in increased abundance of the compound, in Lung, Cell Line, Tumor (PMID 34648812)
- [[Palmitic Acid co-treated with Oleic Acid] affects fatty acid metabolic process] which results in increased abundance of the compound, in Hep G2 Cells (PMID 32976958)
- Ditiocarb inhibits the reaction [YY1 protein inhibits the reaction [jujuboside A inhibits the reaction [[[Glucose co-treated with the compound] affects glutathione metabolic process] which results in decreased abundance of Glutathione]]], in Hep G2 Cells (PMID 39059604)
- the compound affects glutathione metabolic process, in Hepatocytes, Cell Line (PMID 24735863)
- the compound affects glutathione metabolic process, in Hep G2 Cells (PMID 24735863)
- [the compound affects glutathione metabolic process] which results in decreased abundance of Glutathione, in Hepatocytes, Cell Line (PMID 24735863)
- [the compound affects glutathione metabolic process] which results in decreased abundance of Glutathione, in Hep G2 Cells (PMID 24735863)
- Fenofibrate inhibits the reaction [the compound affects glutathione metabolic process], in Hepatocytes, Cell Line (PMID 24735863)
- Fenofibrate inhibits the reaction [the compound affects glutathione metabolic process], in Hep G2 Cells (PMID 24735863)
- Fenofibrate inhibits the reaction [[the compound affects glutathione metabolic process] which results in decreased abundance of Glutathione], in Hepatocytes, Cell Line (PMID 24735863)
- Fenofibrate inhibits the reaction [[the compound affects glutathione metabolic process] which results in decreased abundance of Glutathione], in Hep G2 Cells (PMID 24735863)
- [Glucose co-treated with the compound] affects glutathione metabolic process, in Hep G2 Cells (PMID 39059604)
- [[Glucose co-treated with the compound] affects glutathione metabolic process] which results in decreased abundance of Glutathione, in Hep G2 Cells (PMID 39059604)
- hugan qingzhi inhibits the reaction [the compound affects glutathione metabolic process], in Hepatocytes, Cell Line (PMID 24735863)
- hugan qingzhi inhibits the reaction [the compound affects glutathione metabolic process], in Hep G2 Cells (PMID 24735863)
- hugan qingzhi inhibits the reaction [[the compound affects glutathione metabolic process] which results in decreased abundance of Glutathione], in Hepatocytes, Cell Line (PMID 24735863)
- hugan qingzhi inhibits the reaction [[the compound affects glutathione metabolic process] which results in decreased abundance of Glutathione], in Hep G2 Cells (PMID 24735863)
- jujuboside A inhibits the reaction [[[Glucose co-treated with the compound] affects glutathione metabolic process] which results in decreased abundance of Glutathione], in Hep G2 Cells (PMID 39059604)
- YY1 protein inhibits the reaction [jujuboside A inhibits the reaction [[[Glucose co-treated with the compound] affects glutathione metabolic process] which results in decreased abundance of Glutathione]], in Hep G2 Cells (PMID 39059604)
- the compound results in increased lipid biosynthetic process, in Hep G2 Cells (PMID 30402207)
- MIR26A1 mRNA inhibits the reaction [the compound results in increased lipid biosynthetic process], in Hep G2 Cells (PMID 30402207)
- the compound results in increased lipid catabolic process, in Hep G2 Cells (PMID 30402207)
- MIR26A1 mRNA inhibits the reaction [the compound results in increased lipid catabolic process], in Hep G2 Cells (PMID 30402207)
- Ditiocarb inhibits the reaction [YY1 protein inhibits the reaction [jujuboside A inhibits the reaction [Glucose promotes the reaction [the compound results in increased lipid droplet formation]]]], in Hep G2 Cells (PMID 39059604)
- [the compound co-treated with Glucose] results in increased lipid droplet formation, in Hep G2 Cells (PMID 39059604)
- the compound results in increased lipid droplet formation, in Hep G2 Cells (PMID 37888945, 39059604)
- Glucose promotes the reaction [the compound results in increased lipid droplet formation], in Hep G2 Cells (PMID 39059604)
- icariin inhibits the reaction [the compound results in increased lipid droplet formation], in Hep G2 Cells (PMID 37888945)
- intybin inhibits the reaction [[[Palmitic Acid co-treated with Oleic Acid] results in increased abundance of the compound] which results in increased lipid droplet formation], in Hep G2 Cells (PMID 36055749)
- jujuboside A inhibits the reaction [[the compound co-treated with Glucose] results in increased lipid droplet formation], in Hep G2 Cells (PMID 39059604)
- jujuboside A inhibits the reaction [Glucose promotes the reaction [the compound results in increased lipid droplet formation]], in Hep G2 Cells (PMID 39059604)
- lactucin inhibits the reaction [[[Palmitic Acid co-treated with Oleic Acid] results in increased abundance of the compound] which results in increased lipid droplet formation], in Hep G2 Cells (PMID 36055749)
- MIR206 affects the reaction [the compound results in increased lipid droplet formation], in Hep G2 Cells (PMID 37888945)
- MIR206 affects the reaction [icariin inhibits the reaction [the compound results in increased lipid droplet formation]], in Hep G2 Cells (PMID 37888945)
- [[Palmitic Acid co-treated with Oleic Acid] results in increased abundance of the compound] which results in increased lipid droplet formation, in Hep G2 Cells (PMID 36055749)
- YY1 protein inhibits the reaction [jujuboside A inhibits the reaction [Glucose promotes the reaction [the compound results in increased lipid droplet formation]]], in Hep G2 Cells (PMID 39059604)
- [the compound affects lipid homeostasis] which results in increased abundance of Lipids, in Hep G2 Cells (PMID 28554169)
- neohesperidin inhibits the reaction [[the compound affects lipid homeostasis] which results in increased abundance of Lipids], in Hep G2 Cells (PMID 28554169)
- Ditiocarb inhibits the reaction [YY1 protein inhibits the reaction [jujuboside A inhibits the reaction [[[Glucose co-treated with the compound] results in increased lipid oxidation] which results in increased abundance of Malondialdehyde]]], in Hep G2 Cells (PMID 39059604)
- the compound results in increased lipid oxidation, in Hepatocytes, Cell Line (PMID 24735863)
- the compound results in increased lipid oxidation, in Hep G2 Cells (PMID 24735863)
- [the compound results in increased lipid oxidation] which results in increased abundance of Malondialdehyde, in Hepatocytes, Cell Line (PMID 24735863)
- [the compound results in increased lipid oxidation] which results in increased abundance of Malondialdehyde, in Hep G2 Cells (PMID 24735863)
- Fenofibrate inhibits the reaction [the compound results in increased lipid oxidation], in Hepatocytes, Cell Line (PMID 24735863)
- Fenofibrate inhibits the reaction [the compound results in increased lipid oxidation], in Hep G2 Cells (PMID 24735863)
- Fenofibrate inhibits the reaction [[the compound results in increased lipid oxidation] which results in increased abundance of Malondialdehyde], in Hepatocytes, Cell Line (PMID 24735863)
- Fenofibrate inhibits the reaction [[the compound results in increased lipid oxidation] which results in increased abundance of Malondialdehyde], in Hep G2 Cells (PMID 24735863)
- [Glucose co-treated with the compound] results in increased lipid oxidation, in Hep G2 Cells (PMID 39059604)
- [[Glucose co-treated with the compound] results in increased lipid oxidation] which results in increased abundance of Malondialdehyde, in Hep G2 Cells (PMID 39059604)
- hugan qingzhi inhibits the reaction [the compound results in increased lipid oxidation], in Hepatocytes, Cell Line (PMID 24735863)
- hugan qingzhi inhibits the reaction [the compound results in increased lipid oxidation], in Hep G2 Cells (PMID 24735863)
- hugan qingzhi inhibits the reaction [[the compound results in increased lipid oxidation] which results in increased abundance of Malondialdehyde], in Hepatocytes, Cell Line (PMID 24735863)
- hugan qingzhi inhibits the reaction [[the compound results in increased lipid oxidation] which results in increased abundance of Malondialdehyde], in Hep G2 Cells (PMID 24735863)
- jujuboside A inhibits the reaction [[[Glucose co-treated with the compound] results in increased lipid oxidation] which results in increased abundance of Malondialdehyde], in Hep G2 Cells (PMID 39059604)
- YY1 protein inhibits the reaction [jujuboside A inhibits the reaction [[[Glucose co-treated with the compound] results in increased lipid oxidation] which results in increased abundance of Malondialdehyde]], in Hep G2 Cells (PMID 39059604)
- the compound results in increased positive regulation of cell death, in Hepatocytes, Cell Line (PMID 24735863)
- the compound results in increased positive regulation of cell death, in Hep G2 Cells (PMID 24735863)
- Fenofibrate inhibits the reaction [the compound results in increased positive regulation of cell death], in Hepatocytes, Cell Line (PMID 24735863)
- Fenofibrate inhibits the reaction [the compound results in increased positive regulation of cell death], in Hep G2 Cells (PMID 24735863)
- hugan qingzhi inhibits the reaction [the compound results in increased positive regulation of cell death], in Hepatocytes, Cell Line (PMID 24735863)
- hugan qingzhi inhibits the reaction [the compound results in increased positive regulation of cell death], in Hep G2 Cells (PMID 24735863)
- epigallocatechin gallate inhibits the reaction [[EGF protein results in increased positive regulation of fatty acid biosynthetic process] which results in increased abundance of the compound], in MCF-7 Cells (PMID 12931129)
- theaflavin-3,3'-digallate inhibits the reaction [[EGF protein results in increased positive regulation of fatty acid biosynthetic process] which results in increased abundance of the compound], in MCF-7 Cells (PMID 12931129)
- the compound results in increased positive regulation of lipid storage, in Hepatocytes, Cell Line, Tumor (PMID 30667213)
- Orlistat inhibits the reaction [the compound results in increased positive regulation of lipid storage], in Hepatocytes, Cell Line, Tumor (PMID 30667213)
- the compound inhibits the reaction [Adenosine Monophosphate results in increased positive regulation of protein serine/threonine kinase activity], in Hepatocytes, Cell Line (PMID 24735863)
- the compound promotes the reaction [Adenosine Monophosphate results in increased positive regulation of protein serine/threonine kinase activity], in Hep G2 Cells (PMID 24735863)
- Fenofibrate inhibits the reaction [the compound inhibits the reaction [Adenosine Monophosphate results in increased positive regulation of protein serine/threonine kinase activity]], in Hepatocytes, Cell Line (PMID 24735863)
- Fenofibrate promotes the reaction [the compound promotes the reaction [Adenosine Monophosphate results in increased positive regulation of protein serine/threonine kinase activity]], in Hep G2 Cells (PMID 24735863)
- hugan qingzhi inhibits the reaction [the compound inhibits the reaction [Adenosine Monophosphate results in increased positive regulation of protein serine/threonine kinase activity]], in Hepatocytes, Cell Line (PMID 24735863)
- hugan qingzhi promotes the reaction [the compound promotes the reaction [Adenosine Monophosphate results in increased positive regulation of protein serine/threonine kinase activity]], in Hep G2 Cells (PMID 24735863)
- the compound results in decreased positive regulation of superoxide dismutase activity, in Hepatocytes, Cell Line (PMID 24735863)
- the compound results in decreased positive regulation of superoxide dismutase activity, in Hep G2 Cells (PMID 24735863)
- Fenofibrate inhibits the reaction [the compound results in decreased positive regulation of superoxide dismutase activity], in Hepatocytes, Cell Line (PMID 24735863)
- Fenofibrate inhibits the reaction [the compound results in decreased positive regulation of superoxide dismutase activity], in Hep G2 Cells (PMID 24735863)
- hugan qingzhi inhibits the reaction [the compound results in decreased positive regulation of superoxide dismutase activity], in Hepatocytes, Cell Line (PMID 24735863)
- hugan qingzhi inhibits the reaction [the compound results in decreased positive regulation of superoxide dismutase activity], in Hep G2 Cells (PMID 24735863)
- the compound results in increased reactive oxygen species metabolic process, in Hep G2 Cells (PMID 23465592)
- [Glucose co-treated with the compound] results in increased reactive oxygen species metabolic process, in Hep G2 Cells (PMID 39059604)
- [[Glucose co-treated with the compound] results in increased reactive oxygen species metabolic process] which results in increased abundance of Reactive Oxygen Species, in Hep G2 Cells (PMID 39059604)
- jujuboside A inhibits the reaction [[[Glucose co-treated with the compound] results in increased reactive oxygen species metabolic process] which results in increased abundance of Reactive Oxygen Species], in Hep G2 Cells (PMID 39059604)
- S-allylcysteine inhibits the reaction [the compound results in increased reactive oxygen species metabolic process], in Hep G2 Cells (PMID 23465592)
- [acipimox affects regulation of lipid metabolic process] which results in increased abundance of the compound, in Blood (PMID 25352640)
- the compound results in increased sequestering of triglyceride, in Hepatocytes, Cell Line (PMID 24735863)
- the compound results in increased sequestering of triglyceride, in Hep G2 Cells (PMID 24735863)
- Fenofibrate inhibits the reaction [the compound results in increased sequestering of triglyceride], in Hepatocytes, Cell Line (PMID 24735863)
- Fenofibrate inhibits the reaction [the compound results in increased sequestering of triglyceride], in Hep G2 Cells (PMID 24735863)
- hugan qingzhi inhibits the reaction [the compound results in increased sequestering of triglyceride], in Hepatocytes, Cell Line (PMID 24735863)
- hugan qingzhi inhibits the reaction [the compound results in increased sequestering of triglyceride], in Hep G2 Cells (PMID 24735863)
- Ditiocarb inhibits the reaction [YY1 protein inhibits the reaction [jujuboside A inhibits the reaction [the compound promotes the reaction [Glucose results in decreased superoxide dismutase activity]]]], in Hep G2 Cells (PMID 39059604)
- the compound promotes the reaction [Glucose results in decreased superoxide dismutase activity], in Hep G2 Cells (PMID 39059604)
- jujuboside A inhibits the reaction [the compound promotes the reaction [Glucose results in decreased superoxide dismutase activity]], in Hep G2 Cells (PMID 39059604)
- YY1 protein inhibits the reaction [jujuboside A inhibits the reaction [the compound promotes the reaction [Glucose results in decreased superoxide dismutase activity]]], in Hep G2 Cells (PMID 39059604)
- dorsomorphin inhibits the reaction [S-allylcysteine inhibits the reaction [the compound results in increased triglyceride biosynthetic process]], in Hep G2 Cells (PMID 23465592)
- the compound results in increased triglyceride biosynthetic process, in Hep G2 Cells (PMID 23465592, 30402207)
- MIR26A1 mRNA inhibits the reaction [the compound results in increased triglyceride biosynthetic process], in Hep G2 Cells (PMID 30402207)
- S-allylcysteine inhibits the reaction [the compound results in increased triglyceride biosynthetic process], in Hep G2 Cells (PMID 23465592)
- Ditiocarb inhibits the reaction [YY1 protein inhibits the reaction [jujuboside A inhibits the reaction [[[the compound co-treated with Glucose] affects triglyceride metabolic process] which results in increased abundance of Triglycerides]]], in Hep G2 Cells (PMID 39059604)
- [the compound co-treated with Glucose] affects triglyceride metabolic process, in Hep G2 Cells (PMID 39059604)
- [[the compound co-treated with Glucose] affects triglyceride metabolic process] which results in increased abundance of Triglycerides, in Hep G2 Cells (PMID 39059604)
- intybin inhibits the reaction [[[[Palmitic Acid co-treated with Oleic Acid] results in increased abundance of the compound] which affects triglyceride metabolic process] which results in increased abundance of Triglycerides], in Hep G2 Cells (PMID 36055749)
- jujuboside A inhibits the reaction [[[the compound co-treated with Glucose] affects triglyceride metabolic process] which results in increased abundance of Triglycerides], in Hep G2 Cells (PMID 39059604)
- lactucin inhibits the reaction [[[[Palmitic Acid co-treated with Oleic Acid] results in increased abundance of the compound] which affects triglyceride metabolic process] which results in increased abundance of Triglycerides], in Hep G2 Cells (PMID 36055749)
- [[Palmitic Acid co-treated with Oleic Acid] results in increased abundance of the compound] which affects triglyceride metabolic process, in Hep G2 Cells (PMID 36055749)
- [[[Palmitic Acid co-treated with Oleic Acid] results in increased abundance of the compound] which affects triglyceride metabolic process] which results in increased abundance of Triglycerides, in Hep G2 Cells (PMID 36055749)
- YY1 protein inhibits the reaction [jujuboside A inhibits the reaction [[[the compound co-treated with Glucose] affects triglyceride metabolic process] which results in increased abundance of Triglycerides]], in Hep G2 Cells (PMID 39059604)

Compound: Fatty Acids, Nonesterified (MeSH D005230)
